Organism: Coxiella burnetii (strain Dugway 5J108-111)

Sub-pathway: (S)-tetrahydrodipicolinate from L-aspartate
Step 3 of 4: 4-hydroxy-tetrahydrodipicolinate synthase, gene dapA (CBUD_1306), UniProt A9KFS0, EC 4.3.3.7
  L-aspartate 4-semialdehyde + pyruvate = (2S,4S)-4-hydroxy-2,3,4,5-tetrahydrodipicolinate + H2O + H(+) [RHEA:34171]
  Location: Cytoplasm
  Function: Catalyzes the condensation of (S)-aspartate-beta-semialdehyde [(S)-ASA] and pyruvate to 4-hydroxy-tetrahydrodipicolinate (HTPA).
  Evidence for the pathway: by sequence model
Step 4 of 4: 4-hydroxy-tetrahydrodipicolinate reductase, gene dapB (CBUD_0297), UniProt A9KC25, EC 1.17.1.8
  (S)-2,3,4,5-tetrahydrodipicolinate + NAD(+) + H2O = (2S,4S)-4-hydroxy-2,3,4,5-tetrahydrodipicolinate + NADH + H(+) [RHEA:35323]
  (S)-2,3,4,5-tetrahydrodipicolinate + NADP(+) + H2O = (2S,4S)-4-hydroxy-2,3,4,5-tetrahydrodipicolinate + NADPH + H(+) [RHEA:35331]
  Location: Cytoplasm
  Function: Catalyzes the conversion of 4-hydroxy-tetrahydrodipicolinate (HTPA) to tetrahydrodipicolinate.
  Evidence for the pathway: by sequence model

Sub-pathway: LL-2,6-diaminopimelate from (S)-tetrahydrodipicolinate (succinylase route)
Step 1 of 3: 2,3,4,5-tetrahydropyridine-2,6-dicarboxylate N-succinyltransferase, gene dapD (CBUD_0677), UniProt A9KC83, EC 2.3.1.117
  (S)-2,3,4,5-tetrahydrodipicolinate + succinyl-CoA + H2O = (S)-2-succinylamino-6-oxoheptanedioate + CoA [RHEA:17325]
  Location: Cytoplasm
  Evidence for the pathway: by sequence model
Step 3 of 3: Succinyl-diaminopimelate desuccinylase, gene dapE (CBUD_0676), UniProt A9KC82, EC 3.5.1.18
  N-succinyl-(2S,6S)-2,6-diaminopimelate + H2O = (2S,6S)-2,6-diaminopimelate + succinate [RHEA:22608]
  Cofactors: Zn(2+), Co(2+)
  Evidence for the pathway: by sequence model

Sub-pathway: DL-2,6-diaminopimelate from LL-2,6-diaminopimelate
Step 1 of 1: Diaminopimelate epimerase, gene dapF (CBUD_2069), UniProt A9KGY8, EC 5.1.1.7
  (2S,6S)-2,6-diaminopimelate = meso-2,6-diaminopimelate [RHEA:15393]
  Location: Cytoplasm
  Function: Catalyzes the stereoinversion of LL-2,6-diaminopimelate (L,L-DAP) to meso-diaminopimelate (meso-DAP), a precursor of L-lysine and an essential component of the bacterial peptidoglycan.
  Evidence for the pathway: by sequence model

Pathway: L-lysine biosynthesis via DAP pathway (amino-acid biosynthesis) in Coxiella burnetii (strain Dugway 5J108-111).
